BOP3 (SGD:S000004987)
GO-CAM causal activity model. Organism: Saccharomyces cerevisiae S288C.

Annotated activities:
- BOP3 has no recorded molecular function [GO_REF:0000015]
Other statements:
- BOP3 (located in cytoplasm) [PMID 14562095]
- BOP3 (located in nucleus) [PMID 14562095]